Automatic matches of the figure's words to Homo sapiens gene names (unchecked): LAT, OTP, RHO, CDC42, CAD
Automatic matches of the figure's words to Mus musculus gene names (unchecked): ras, Os, Lat, ac, Otp, st, Tsp1, Rho, pl, Cdc42, Par3, Cad

Caption: General information of Rap1 signaling pathway. DAVID was used to re-analyze the 12 core DEGs for KEGG pathway enrichment. Three genes (TEK, P2RY1, and ANGPT1) were enriched in Rap1 signaling pathway (P < 0.05)
Paper: Identification of significant genes as prognostic markers and potential tumor suppressors in lung adenocarcinoma via bioinformatical analysis. Mingze Lu, et al. BMC Cancer. 2021;21:616. PMC8157630, F6
Pathway figure: Identification of significant genes as prognostic markers and potential tumor suppressors in lung adenocarcinoma via bioinformatical analysis
